Type: protein
Organism: Homo sapiens

Curated causal relations that act on it:
1. (S)-N-Hydroxy-4-(3-methyl-2-phenylbutanamido)benzamide (chemical) down-regulates the activity of [this protein] by chemical inhibition.
  Evidence (PMID 31908417; Homo sapiens, esophageal squamous cell carcinoma cell line): The present study aimed to detect HDAC1 expression in and around ESCC tissues and comprehensively assess the anti-ESCC effects of AR-42, a phenylbutyrate-derived pan-HDAC inhibitor with low nanomolar IC50s against HDACs including HDAC1. AR-42 developed by Chen et al is an orally bioavailable hydroxamate-tethered phenylbutyrate derivative with strong inhibitory activity against class I (HDAC 1, 2, 3 and 8) and class IIb (HDAC 6 and 10) HDACs.
2. 4-(4-chloro-2-methylphenoxy)-N-hydroxybutanamide (chemical) down-regulates [this protein] by chemical inhibition.
  Evidence (Other; Homo sapiens; Selleck)
3. 6-(1,3-dioxo-2-benzo[de]isoquinolinyl)-N-hydroxyhexanamide (chemical) down-regulates the activity of [this protein] by chemical inhibition.
  Evidence (PMID 20139990; in vitro): Collaboratively, we synthesized and assembled a panel of structurally-diverse small-molecule HDACi 1, 2, 7-20 that comprise most of the relevant literature-reported tool compounds and pharmaceutically developed clinical candidates (Supplementary Fig 3). We next conducted a high-throughput, precise profiling of HDACi potency against all Class I and II enzymes, in a miniaturized dose-ranging format (Supplementary Table 1).
4. CUDC-101 (chemical) down-regulates the activity of [this protein] by chemical inhibition.
  Evidence (PMID 20143778; in vitro): By incorporating histone deacetylase (HDAC) inhibitory functionality into the pharmacophore of the epidermal growth factor receptor (EGFR) and human epidermal growth factor receptor 2 (HER2) inhibitors, we synthesized a novel series of compounds with potent, multiacting HDAC, EGFR, and HER2 inhibition and identified 7-(4-(3-ethynylphenylamino)-7-methoxyquinazolin-6-yloxy)-N-hydroxyheptanamide 8 (CUDC-101) as a drug candidate, which is now in clinical development. 8 displays potent in vitro inhibitory activity against HDAC, EGFR, and HER2 with an IC(50) of 4.4, 2.4, and 15.7 nM, respectively.
5. JWOGUUIOCYMBPV-GMFLJSBRSA-N (chemical) down-regulates the activity of [this protein] by chemical inhibition.
  Evidence (PMID 20139990; in vitro): Collaboratively, we synthesized and assembled a panel of structurally-diverse small-molecule HDACi 1, 2, 7-20 that comprise most of the relevant literature-reported tool compounds and pharmaceutically developed clinical candidates (Supplementary Fig 3). We next conducted a high-throughput, precise profiling of HDACi potency against all Class I and II enzymes, in a miniaturized dose-ranging format (Supplementary Table 1).
  Evidence (PMID 17868033; in vitro): Our findings suggest that hydroxamic acid-derived compounds such as TSA, NVP-LAQ824, panobinostat, ITF2357, vorinostat and belinostat act as potent pan-HDAC isoform inhibitors. A notable observation was the similarity between belinostat and vorinostat in the biochemical isoform assays; both compounds exhibit similar EC50 values in all but the [this protein] assay.
6. N-[4-[(hydroxyamino)-oxomethyl]phenyl]carbamic acid [6-(diethylaminomethyl)-2-naphthalenyl]methyl ester (chemical) down-regulates the activity of [this protein] by chemical inhibition.
  Evidence (PMID 20139990; in vitro): Collaboratively, we synthesized and assembled a panel of structurally-diverse small-molecule HDACi 1, 2, 7-20 that comprise most of the relevant literature-reported tool compounds and pharmaceutically developed clinical candidates (Supplementary Fig 3). We next conducted a high-throughput, precise profiling of HDACi potency against all Class I and II enzymes, in a miniaturized dose-ranging format (Supplementary Table 1).
7. N-hydroxy-1-[(4-methoxyphenyl)methyl]-6-indolecarboxamide (chemical) down-regulates [this protein] by chemical inhibition.
  Evidence (Other; Homo sapiens; Selleck)
8. N-hydroxy-3-[4-[[2-hydroxyethyl-[2-(1H-indol-3-yl)ethyl]amino]methyl]phenyl]-2-propenamide (chemical) down-regulates the activity of [this protein] by chemical inhibition.
  Evidence (PMID 20139990; in vitro): Collaboratively, we synthesized and assembled a panel of structurally-diverse small-molecule HDACi 1, 2, 7-20 that comprise most of the relevant literature-reported tool compounds and pharmaceutically developed clinical candidates (Supplementary Fig 3). We next conducted a high-throughput, precise profiling of HDACi potency against all Class I and II enzymes, in a miniaturized dose-ranging format (Supplementary Table 1).
  Evidence (PMID 17868033; in vitro): Our findings suggest that hydroxamic acid-derived compounds such as TSA, NVP-LAQ824, panobinostat, ITF2357, vorinostat and belinostat act as potent pan-HDAC isoform inhibitors. A notable observation was the similarity between belinostat and vorinostat in the biochemical isoform assays; both compounds exhibit similar EC50 values in all but the [this protein] assay.
9. belinostat (chemical) down-regulates the activity of [this protein] by chemical inhibition.
  Evidence (PMID 20139990; in vitro): Collaboratively, we synthesized and assembled a panel of structurally-diverse small-molecule HDACi 1, 2, 7-20 that comprise most of the relevant literature-reported tool compounds and pharmaceutically developed clinical candidates (Supplementary Fig 3). We next conducted a high-throughput, precise profiling of HDACi potency against all Class I and II enzymes, in a miniaturized dose-ranging format (Supplementary Table 1).
  Evidence (PMID 17868033; in vitro): Our findings suggest that hydroxamic acid-derived compounds such as TSA, NVP-LAQ824, panobinostat, ITF2357, vorinostat and belinostat act as potent pan-HDAC isoform inhibitors. A notable observation was the similarity between belinostat and vorinostat in the biochemical isoform assays; both compounds exhibit similar EC50 values in all but the [this protein] assay.
10. panobinostat (chemical) down-regulates the activity of [this protein] by chemical inhibition.
  Evidence (PMID 17868033; in vitro): Our findings suggest that hydroxamic acid-derived compounds such as TSA, NVP-LAQ824, panobinostat, ITF2357, vorinostat and belinostat act as potent pan-HDAC isoform inhibitors. A notable observation was the similarity between belinostat and vorinostat in the biochemical isoform assays; both compounds exhibit similar EC50 values in all but the [this protein] assay.
11. romidepsin (chemical) down-regulates the activity of [this protein] by chemical inhibition.
  Evidence (PMID 20139990; in vitro): Collaboratively, we synthesized and assembled a panel of structurally-diverse small-molecule HDACi 1, 2, 7-20 that comprise most of the relevant literature-reported tool compounds and pharmaceutically developed clinical candidates (Supplementary Fig 3). We next conducted a high-throughput, precise profiling of HDACi potency against all Class I and II enzymes, in a miniaturized dose-ranging format (Supplementary Table 1).
12. trichostatin A (chemical) down-regulates the activity of [this protein] by chemical inhibition.
  Evidence (PMID 17868033; in vitro): Our findings suggest that hydroxamic acid-derived compounds such as TSA, NVP-LAQ824, panobinostat, ITF2357, vorinostat and belinostat act as potent pan-HDAC isoform inhibitors. A notable observation was the similarity between belinostat and vorinostat in the biochemical isoform assays; both compounds exhibit similar EC50 values in all but the [this protein] assay.
  Evidence (PMID 20139990; in vitro): Collaboratively, we synthesized and assembled a panel of structurally-diverse small-molecule HDACi 1, 2, 7-20 that comprise most of the relevant literature-reported tool compounds and pharmaceutically developed clinical candidates (Supplementary Fig 3). We next conducted a high-throughput, precise profiling of HDACi potency against all Class I and II enzymes, in a miniaturized dose-ranging format (Supplementary Table 1).
13. vorinostat (chemical) down-regulates the activity of [this protein] by chemical inhibition.
  Evidence (PMID 17868033; in vitro): Our findings suggest that hydroxamic acid-derived compounds such as TSA, NVP-LAQ824, panobinostat, ITF2357, vorinostat and belinostat act as potent pan-HDAC isoform inhibitors. A notable observation was the similarity between belinostat and vorinostat in the biochemical isoform assays; both compounds exhibit similar EC50 values in all but the [this protein] assay.
14. PRKACA (cAMP-dependent protein kinase catalytic subunit alpha) down-regulates [this protein] by phosphorylation at Ser39 (AKIPKRAsMVHSLIE).
  Evidence (PMID 14701748; Homo sapiens): Negative regulation of [this protein] activity by cyclic amp-dependent protein kinase athe pka phosphoacceptor site of [this protein] is ser(39)

Regulated entity: HDAC8
Identifier: Q9BY41
Protein name: Histone deacetylase 8